Reaction class: C8x-C8y:*-O5x:C8x+C8y-C8x+C8y; N5y-N4y:*-*:C1a+C8x+C8x-C1a+C8x+C8x
KEGG reaction class RC01074 (atom-type changes at the reaction centre, the different atoms and the matched atoms)

Substrate-product pairs:
* 1-Methylnicotinamide / N1-Methyl-4-pyridone-5-carboxamide

Reactions:
* 1-Methylnicotinamide + Oxygen + H2O <=> N1-Methyl-4-pyridone-5-carboxamide + Hydrogen peroxide + H+ (R04085)

Pathways:
* Nicotinate and nicotinamide metabolism (rn00760)
* Metabolic pathways (rn01100)

Orthologs:
* aldehyde oxidase [EC:1.2.3.1] (K00157)
